Role and Regulatory Mechanism of Transcription Factor EB in Health and Diseases
The Role and Regulatory Mechanism of Transcription Factor EB in Health and Diseases. Sheng-yu Zhu, et al. Front Cell Dev Biol. 2021;9:667750. PMC8418145, F2

Functions of TFEB. (A) TFEB is involved in the biogenesis of lysosomes (a), mitochondrial (e), peroxidases (f), and autophagosomes (b). (B) TFEB participates in multiple types of autophagy, including macroautophagy, microautophagy, and chaperone mediated autophagym (CMA) by regulating the function of lysosomes. It is also involved in autophagy at various steps, such as the fusion of autophagosome with lysosome in macroautophagy (a), the localization and trafficking of LAMP2A in CMA (b), and the priming the clearance of damaged mitochondrial in mitophagy (c). (C) TFEB regulates immune responses in both innate and adaptive immune systems. TFEB is involved in activation, bactericidal capacity, and production of inflammatory mediators in macrophages (a). In dendritic cells, TFEB inhibits the antigen presentation of MHC class I but enhances the expression of MHC class II (b). In T cells, TFEB is related to antibody response in reaction to the activation of CD40 at cellular surface (c). (D) The modulation of TFEB activity. Lysosomal proteins, such as V-ATPase, cathepsin B, and MCOLN1 that are induced by TFEB, can regulate TFEB activity in return (a). mTORC1 is critically involved in the TFEB phosphorylation, which can be activated by TFEB (b). TFEB is a major regulator of ALP, and both lysosomal damage and autophagy disruption result in TFEB activation (c). TFEB directly activate PGC-1α, and it can be activated in a PGC-1α-dependent manner (d). TFEB induces mitophagy by activating PINK1/Parkin pathway, and its activity is also enhanced by stimulating PINK1/Parkin (e). (mTORC1, mammalian target of rapamycin complex 1; CMA, chaperone mediated autophagy; PGC-1α, peroxisome proliferator-activated receptor γ coactivator 1α; TFEB, transcription factor EB; MHC, major histocompatibility complex).

Candidate Homo sapiens genes, from OCR of the figure and alias matching: TFEB, PINK1, CD40
